Relations of Homo sapiens USP17L25 in Comparative Toxicogenomics Database, through Pathway Commons

USP17L25 is affected by cadmium atom [PMID 35301059]; methylisothiazolinone [PMID 31629900]; tebuconazole [PMID 30458266].